Pathway: peptidoglycan biosynthesis
Organism: Leptospira borgpetersenii serovar Hardjo-bovis (strain L550)

Class: Cell wall biogenesis

Member: D-alanine--D-alanine ligase, gene ddl (LBL_1338), UniProt Q052B5, EC 6.3.2.4
  2 D-alanine + ATP = D-alanyl-D-alanine + ADP + phosphate + H(+) [RHEA:11224]
  Cofactors: Mg(2+), Mn(2+)
  Location: Cytoplasm
  Function: Cell wall formation.
  Evidence for the pathway: by sequence model
Member: Phospho-N-acetylmuramoyl-pentapeptide-transferase, gene mraY (LBL_2601), UniProt Q04Y84, EC 2.7.8.13
  UDP-N-acetyl-alpha-D-muramoyl-L-alanyl-gamma-D-glutamyl-meso-2,6-diaminopimeloyl-D-alanyl-D-alanine + di-trans,octa-cis-undecaprenyl phosphate = di-trans,octa-cis-undecaprenyl diphospho-N-acetyl-alpha-D-muramoyl-L-alanyl-D-glutamyl-meso-2,6-diaminopimeloyl-D-alanyl-D-alanine + UMP [RHEA:28386]
  Cofactors: Mg(2+)
  Location: Cell inner membrane; Multi-pass membrane protein
  Function: Catalyzes the initial step of the lipid cycle reactions in the biosynthesis of the cell wall peptidoglycan: transfers peptidoglycan precursor phospho-MurNAc-pentapeptide from UDP-MurNAc-pentapeptide onto the lipid carrier undecaprenyl phosphate, yielding undecaprenyl-pyrophosphoryl-MurNAc-pentapeptide, known as lipid I.
  Evidence for the pathway: by sequence model
Member: UDP-N-acetylenolpyruvoylglucosamine reductase, gene murB (LBL_2690), UniProt Q04Y07, EC 1.3.1.98
  UDP-N-acetyl-alpha-D-muramate + NADP(+) = UDP-N-acetyl-3-O-(1-carboxyvinyl)-alpha-D-glucosamine + NADPH + H(+) [RHEA:12248]
  Cofactors: FAD
  Location: Cytoplasm
  Evidence for the pathway: by sequence model
Member: UDP-N-acetylmuramoylalanine--D-glutamate ligase, gene murD (LBL_2290), UniProt Q04Z09, EC 6.3.2.9
  UDP-N-acetyl-alpha-D-muramoyl-L-alanine + D-glutamate + ATP = UDP-N-acetyl-alpha-D-muramoyl-L-alanyl-D-glutamate + ADP + phosphate + H(+) [RHEA:16429]
  Location: Cytoplasm
  Evidence for the pathway: by sequence model
Member: UDP-N-acetylmuramoyl-L-alanyl-D-glutamate--2,6-diaminopimelate ligase, gene murE (LBL_2600), UniProt Q04Y85, EC 6.3.2.13
  UDP-N-acetyl-alpha-D-muramoyl-L-alanyl-D-glutamate + meso-2,6-diaminopimelate + ATP = UDP-N-acetyl-alpha-D-muramoyl-L-alanyl-gamma-D-glutamyl-meso-2,6-diaminopimelate + ADP + phosphate + H(+) [RHEA:23676]
  Cofactors: Mg(2+)
  Location: Cytoplasm
  Function: Catalyzes the addition of meso-diaminopimelic acid to the nucleotide precursor UDP-N-acetylmuramoyl-L-alanyl-D-glutamate (UMAG) in the biosynthesis of bacterial cell-wall peptidoglycan.
  Evidence for the pathway: by sequence model
Member: UDP-N-acetylglucosamine--N-acetylmuramyl-(pentapeptide) pyrophosphoryl-undecaprenol N-acetylglucosamine transferase, gene murG (LBL_2603), UniProt Q04Y82, EC 2.4.1.227
  di-trans,octa-cis-undecaprenyl diphospho-N-acetyl-alpha-D-muramoyl-L-alanyl-D-glutamyl-meso-2,6-diaminopimeloyl-D-alanyl-D-alanine + UDP-N-acetyl-alpha-D-glucosamine = di-trans,octa-cis-undecaprenyl diphospho-[N-acetyl-alpha-D-glucosaminyl-(1->4)]-N-acetyl-alpha-D-muramoyl-L-alanyl-D-glutamyl-meso-2,6-diaminopimeloyl-D-alanyl-D-alanine + UDP + H(+) [RHEA:31227]
  Location: Cell inner membrane; Peripheral membrane protein; Cytoplasmic side
  Evidence for the pathway: by sequence model
Member: Glutamate racemase, gene murI (LBL_0815), UniProt Q053X4, EC 5.1.1.3
  L-glutamate = D-glutamate [RHEA:12813]
  Evidence for the pathway: by sequence model
